thyroid hormone metabolism II (via conjugation and/or degradation)
Source: HumanCyc, through Pathway Commons. Organism: Homo sapiens.
Pathway Commons derived these pairs by rule from the database's reactions. Any PMIDs belong to those reactions, and may not test the pair.

Relations between its molecules:
- DIO1 catalyses a step that precedes the step catalysed by SULT1A1 [PMID 1400883, 7593630, 8126143, 9463486, 10199779, 10512730 and 9 more]; SULT1A2 [PMID 11739018]; UGT1A8 [PMID 17875670]; UGT2B11.
- DIO2 catalyses a step that precedes the step catalysed by SULT1A1 [PMID 1400883, 7593630, 8126143, 9463486, 10199779, 10403186 and 10 more]; SULT1A2 [PMID 10403186, 11108274, 11739018, 12586771, 18821722]; UGT1A8 [PMID 10403186, 11108274, 12586771, 17875670, 18821722]; UGT2B11 [PMID 10403186, 11108274, 12586771, 18821722].
- Each of 3,3',5,5'-tetraiodothyroacetic acid, tiratricol is consumed under control of UGT2B11.
- hydrogen donor is consumed under control of DIO1; DIO2 [PMID 10403186, 11108274, 12586771, 18339710, 18821722].
- 3,3',5-triiodo-L-thyronine zwitterion is consumed under control of SULT1A1, SULT1A2 [PMID 11739018]; UGT1A8 [PMID 17875670]; UGT2B11.
- UDP-alpha-D-glucuronate(3-) is consumed under control of UGT1A8 [PMID 8687483, 16258079, 17875670]; UGT2B11 [PMID 1339448, 1352209, 2229315, 2249376, 2627761, 3090812 and 19 more].
- 3'-phosphonato-5'-adenylyl sulfate(4-) is consumed under control of SULT1A1 [PMID 6950087, 8126143, 8697101, 9034160, 9463486, 9566739 and 11 more]; SULT1A2 [PMID 447677, 8697101, 9566739, 9852044, 11154739, 11535246 and 3 more].
- L-thyroxine zwitterion is consumed under control of DIO1, UGT2B11; DIO2 [PMID 10403186, 11108274, 12586771, 18821722]; SULT1A1, SULT1A2 [PMID 11739018].
- Each of 3,3',5,5'-tetraiodothyroacetic acid, tiratricol is used to produce UDP(3-).
- hydrogen donor is used to produce acceptor [PMID 3107223, 3931955, 6406469, 9378846, 10027795, 11050152 and 4 more]; 3,3',5-triiodo-L-thyronine zwitterion, iodide.
- 3,3',5-triiodo-L-thyronine zwitterion is used to produce 3,3',5-triiodo-L-thyronine sulfate(1-), UDP(3-), adenosine 3',5'-bismonophosphate(4-), tiratricol, triiodothyronine glucuronide.
- UDP-alpha-D-glucuronate(3-) is used to produce Thyroxine glucuronide, triiodothyronine glucuronide; UDP(3-) [PMID 1339448, 1352209, 1503811, 2229315, 2249376, 2627761 and 65 more].
- 3'-phosphonato-5'-adenylyl sulfate(4-) is used to produce 3,3',5-triiodo-L-thyronine sulfate(1-), L-thyroxine sulfate(1-); adenosine 3',5'-bismonophosphate(4-) [PMID 1147079, 1330860, 1554716, 1588921, 1898735, 1899619 and 116 more].
- L-thyroxine zwitterion is used to produce 3,3',5,5'-tetraiodothyroacetic acid, 3,3',5-triiodo-L-thyronine zwitterion, 3-Iodothyronamine, L-thyroxine sulfate(1-), Thyroxine glucuronide, UDP(3-), acceptor, adenosine 3',5'-bismonophosphate(4-), iodide.
- DIO1 controls production of 3,3',5-triiodo-L-thyronine zwitterion, acceptor; iodide [PMID 1400883, 7593630, 12419801].
- DIO2 controls production of acceptor [PMID 10403186, 11108274, 12586771, 18339710, 18821722]; iodide [PMID 1400883, 7593630, 10403186, 11108274, 12419801, 12586771 and 2 more]; 3,3',5-triiodo-L-thyronine zwitterion [PMID 10403186, 11108274, 12586771, 18821722].
- SULT1A1 controls production of 3,3',5-triiodo-L-thyronine sulfate(1-), L-thyroxine sulfate(1-) [PMID 11739018]; adenosine 3',5'-bismonophosphate(4-) [PMID 6950087, 8126143, 8697101, 9034160, 9463486, 9566739 and 11 more].
- SULT1A2 controls production of 3,3',5-triiodo-L-thyronine sulfate(1-), L-thyroxine sulfate(1-) [PMID 11739018]; adenosine 3',5'-bismonophosphate(4-) [PMID 447677, 8697101, 9566739, 9852044, 11154739, 11535246 and 3 more].
- UGT1A8 controls production of UDP(3-), triiodothyronine glucuronide [PMID 17875670].
- UGT2B11 controls production of Thyroxine glucuronide, triiodothyronine glucuronide; UDP(3-) [PMID 1339448, 1352209, 2229315, 2249376, 2627761, 3090812 and 17 more].
- Each of 3,3',5,5'-tetraiodothyroacetic acid, tiratricol reacts with UDP-alpha-D-glucuronate(3-).
- Each of hydrogen donor, UDP-alpha-D-glucuronate(3-), 3'-phosphonato-5'-adenylyl sulfate(4-) reacts with L-thyroxine zwitterion.
- 3,3',5-triiodo-L-thyronine zwitterion reacts with 3'-phosphonato-5'-adenylyl sulfate(4-), UDP-alpha-D-glucuronate(3-).

Genes (6): DIO1, DIO2, SULT1A1, SULT1A2, UGT1A8, UGT2B11
Small molecules (16): 3'-phosphonato-5'-adenylyl sulfate(4-); 3,3',5,5'-tetraiodothyroacetic acid; 3,3',5-triiodo-L-thyronine sulfate(1-); 3,3',5-triiodo-L-thyronine zwitterion; 3-Iodothyronamine; L-thyroxine sulfate(1-); L-thyroxine zwitterion; Thyroxine glucuronide; UDP(3-); UDP-alpha-D-glucuronate(3-); acceptor; adenosine 3',5'-bismonophosphate(4-); hydrogen donor; iodide; tiratricol; triiodothyronine glucuronide